Text mining of the figure suggests these Homo sapiens genes: TNNT1, TNS1, SEMA6A, MAPT, TARDBP

Caption: Roles of tunneling nanotubes and extracellular vesicles in pathogenesis of diseases. (A) TNTs and EVs transport neuropathogenic proteins and genetic content between neurons, astrocytes and pericytes and result into neurodegenerative pathology such as tauopathies and synucleinopathies including Alzheimer and Parkinson's disease. (B) Viruses highjack both TNTs and EVs for the propagation of viral infection. Viral RNA/proteins are incorporated into EVs via endosomal pathway and are transferred to unaffected naïve cells; whereas viruses may use direct transfer to naïve cells via TNTs. In both modes of propagation, the recipient cell may undergo cell death or transformed into infected cell pathology further spreading the infection to other cells. TNTs, Tunneling nanotubes; EVs, Extracellular vesicles.
Paper: Extracellular Vesicles, Tunneling Nanotubes, and Cellular Interplay: Synergies and Missing Links. Muhammad Nawaz, et al. Front Mol Biosci. 2017;4:50. PMC5513920, F2
Pathway figure: Roles of tunneling nanotubes and extracellular vesicles in pathogenesis of diseases
